Signaling pathways involved in ICA-mediated BMSC proliferation, osteogenesis, angiogenesis, and migration
Mechanism of Action of Icariin in Bone Marrow Mesenchymal Stem Cells. Aofei Yang, et al. Stem Cells Int. 2019;2019:5747298. PMC6476003, F3

Signaling pathways involved in ICA-mediated BMSC proliferation, osteogenesis, angiogenesis, and migration. ICA promotes proliferation of BMSCs through signaling pathways such as MAPK, ERK, p38, Wnt/β-catenin, RhoA-TAZ, and ERα-Wnt/β-catenin. ICA promotes BMSC osteogenesis via signaling pathways such as RhoA-TAZ, JNK, Wnt/β-catenin, ERα-Wnt/β-catenin, and PI3K/Akt/eNOS/NO/cGMP/PKG. ICA promotes BMSC angiogenesis via PI3K/Akt/eNOS, EGF-EGFR, PI3K, and ERK1/2 signaling pathways. ICA promotes migration of BMSCs through the MAPK signaling pathway.

Possible Homo sapiens genes, matched automatically to the figure's text: MAPK3, WNT6, WNT7A, MAPK1, WNT5A, MAPK10, MAPK9, MAPK13, WNT3, MAPK14, MAPK11, MAPK12, CTNNB1, WNT4, WNT1, WNT2, PIK3R6, PIK3R5, AKT3, PIK3CA, PIK3R4, PIK3CB, PIK3CD, PIK3CG, WNT16, MAPK8, WNT9A, WNT9B, WNT10A, WNT5B, WNT3A, PIK3R3, WNT7B, WNT8A, AKT1, NOS3, PRKG1, AKT2, WNT2B, WNT8B, WNT10B, WNT11
